Extrinsic and intrinsic pathways to apoptosis
Targeting Bcl-2 Proteins in Acute Myeloid Leukemia. Yunxiong Wei, et al. Front Oncol. 2020;10:584974. PMC7674767, F1

The extrinsic and intrinsic pathways to apoptosis. The extrinsic pathway of apoptosis is activated when certain death receptor ligands of the tumour necrosis factor (TNF) family (such as TNF) engage their cognate death receptors on the plasma membrane, leading to caspase-8 activation via the death-inducing signalling complex (DISC), which results in apoptosis. The intrinsic pathway of apoptosis is activated by cellular stresses (such as DNA damage, growth factor deprivation or oxidative stress) and is regulated by BCL-2 family proteins. BH3 proteins bind to and activate pro-apoptotic proteins BAX, BAK and possibly BOK, which oligomerize in the mitochondrial membranes and release cytochrome c, then interact with apoptosis protease-activating factor 1(APAF1) and initiate caspase activation that results in apoptosis. Futhermore, BH3-only activator proteins (BID, BIM, Puma and NOXA) directly bind to interact with BAX and BAK to promote mitochondrial outer membrane permeabilization (MOMP). While the BH3-only sensitizer proteins (BAD, BIK, HRK, BMF, PUMA, NOXA) bind to anti-apoptotic proteins with higher affinity, freeing the activator proteins from the BH3 binding pockets in the anti-apoptotic proteins and executing cell death by binding to BAX or BAK. The two pathways converge at activation of the effector caspase-3.

Text mining of the figure suggests these Homo sapiens genes: BMF, BAD, BIK, HRK, BID, BOK, BAX, APAF1
